SWI/SNF ATP-dependent chromatin remodeling complex, ACTL6A-ARID1B-SMARCA2 variant
Organism: Homo sapiens
Complex Portal accession: CPX-1205
Also called: mammalian SWI/SNF complex; BAF ATP-dependent chromatin remodeling complex; SWI/SNF ATP-dependent chromatin remodelling complex; Brahma complex; SWI/SNF complex; SWItch/Sucrose Non-Fermentable complex; BAF complex; BRG1-associated factors complex; BRM-associated factors complex; mSWI/SNF complex; SWI/SNF-A complex

An ATP-dependent chromatin remodeling complex which is recruited to tissue- and lineage-specific promoters and enhancers of target genes and then alters chromatin structure. The precise process is undefined but the complex appears to reduce the superhelicity of the promoter region DNA around nucleosomes and may produce short DNA loops that are detached from the the nucleosomes, enabling access to the promoter region for a range of transcription factors and the pre-initiation complex (PIC). The complex also plays a role in double-strand break and nucleotide excision repair mechanisms and in the decatenation of newly replicated sister chromatids, a requirement for proper chromosome segregation during mitosis. Also targeted to chromatin by phosphatidylinositol-4,5-bisphosphate which promotes the complex binding to actin filaments. The complex additionally interacts with a range of nuclear receptors and the vitamin D receptor (VDR, P11473) via SMARCD subunits. Regulates cell differentiation in several lineages, such as T cells and myocytes, and specific variants exist in embryonic stem cells (esBAF) and neuronal progenitor cells (npBAF). Acts as transcriptional repressor of neuronal genes in non-neuronal cells by interacting with the REST repressor complex and histone deacetylases (HDACs). In this variant of the complex transcriptional activation is probably driven by the presence of the ARID1B subunit. Removes Polycomb repressive complex 1 and 2 (PRC1 & PRC2) resulting in promoter activation via deubiquitination of H2AK119 and demethylation of H3K27. Activates, among others, transcription of oestrogen-responsive genes, glucocorticoid receptor-dependent genes and genes activating the Notch-signalling pathway. The SWI/SNF complexes have been reported as consisting of 8 to 14 subunits. It is likely that the two ATPases, SMARCA2/BRM (this complex) and SMARCA4/BRG1 (P51532) do not co-occur in the same complex. SMARCD1 (BAF60A) and SMARCD2 (BAF60B) also may not co-occur. The following proteins may be associated with SWI/SNF (BAF) complex variants, with one or more from each family present in any given complex: DPF2/BAF45D (Q92785), BRD9 (Q9H8M2), SS18 (Q15532), BCL11A (Q9H165), BCL11B (Q9C0K0), BCL7A (Q4VC05), BCL7B (Q9BQE9), BCL7C (Q8WUZ0). Mutations in several subunits affect tissue and developmental processes such as nervous system and cardiac development and maintenance of pluripotency resulting in tumorigenesis or the development of intellectual disorders.

Properties: MW approximately 2 MDa. May contain 2 instances of each subunit as calculated total MW for all subunits is approximately 1 MDa. While the complex is recruited to chromatin by lineage-specific transcription factors it also binds directly to the DNA via several of its subunits, such as ARID1B, SMARCB1 and SMARCE1. SMARCE1 also has DNA binding-bending activity.

Gene Ontology: regulation of G1/S transition of mitotic cell cycle (GO:2000045); positive regulation of double-strand break repair (GO:2000781); regulation of nucleotide-excision repair (GO:2000819); brahma complex (GO:0035060); chromatin remodeling (GO:0006338); double-stranded DNA binding (GO:0003690); ATPase activity (GO:0016887); chromatin (GO:0000785); regulation of mitotic metaphase/anaphase transition (GO:0030071); ATP binding (GO:0005524); DNA binding, bending (GO:0008301); phosphatidylinositol-4,5-bisphosphate binding (GO:0005546); positive regulation of cell differentiation (GO:0045597); positive regulation of T cell differentiation (GO:0045582); regulation of transcription from RNA polymerase II promoter (GO:0006357); regulation of G0 to G1 transition (GO:0070316); positive regulation of myoblast differentiation (GO:0045663); ATPase-dependent chromatin remodeler activity (GO:0140658)

Components:
1. ACTL6A (Actin-like protein 6A, UniProt O96019)
2. SMARCA2 (SWI/SNF-related matrix-associated actin-dependent regulator of chromatin subfamily A member 2, UniProt P51531)
3. ACTB (Actin, cytoplasmic 1, UniProt P60709)
4. SMARCB1 (SWI/SNF-related matrix-associated actin-dependent regulator of chromatin subfamily B member 1, UniProt Q12824)
5. SMARCD3 (SWI/SNF-related matrix-associated actin-dependent regulator of chromatin subfamily D member 3, UniProt Q6STE5)
6. ARID1B (AT-rich interactive domain-containing protein 1B, UniProt Q8NFD5)
7. SMARCC2 (SWI/SNF complex subunit SMARCC2, UniProt Q8TAQ2)
8. SMARCC1 (SWI/SNF complex subunit SMARCC1, UniProt Q92922)
9. SMARCD2 (SWI/SNF-related matrix-associated actin-dependent regulator of chromatin subfamily D member 2, UniProt Q92925)
10. SMARCE1 (SWI/SNF-related matrix-associated actin-dependent regulator of chromatin subfamily E member 1, UniProt Q969G3)
11. SMARCD1 (SWI/SNF-related matrix-associated actin-dependent regulator of chromatin subfamily D member 1, UniProt Q96GM5)

Disease: Coffin-Siris syndrome (CSS) [MONDO:0015452]: a rare congenital multi-systemic genetic disorder characterized by aplasia or hypoplasia of the distal phalanx or nail of the fifth digit, developmental delay, intellectual disability, coarse facial features, and other variable clinical manifestations.; Intellectual disability-sparse hair-brachydactyly syndrome [MONDO:0011053]: a very rare condition of unknown etiology consisting of short stature, hypotrichosis, brachydactyly with cone-shaped epiphyses, epilepsy and severe mental delay. After the initial delineation of this syndrome by Nicolaides and Baraitser in 1993, only five more patients were published in the literature up to now.; Cancer [MONDO:0004992]: a variety of mutations in several subunits can cause a wide range of cancers. Mutations in the BGM homologue BRG1 (P51532) are particularly linked to tumorigenesis.
EC: 3.6.4
PDB structures: 5gjk
Evidence: biological system reconstruction evidence based on inference from background scientific knowledge used in manual assertion (ECO:0005547)
References: PMID 11790558, PMID 18809673, PMID 23644491, PMID 11073988, PMID 9843504, PMID 28408647, PMID 10884406, PMID 9845365, PMID 12620226, PMID 28695822